MMACHC
Organism: Homo sapiens
Identifier: Q9Y4U1
Protein name: Cyanocobalamin reductase / alkylcobalamin dealkylase

Regulation collected from pathway and interaction resources:
- FOXP3 (Forkhead box protein P3) regulates transcription of MMACHC [HTRIdb; PMID 20554955]
- HCFC1 (Host cell factor 1) induces transcription of MMACHC [KEGG, TRRUST; PMID 24011988]

Intercellular roles and location: intracellular